Causal activity model. Organism: Danio rerio.

1. activity of adgra2 [mutant phenotype: PMID 35649360]
   is causally upstream of or within Wnt-Frizzled-LRP5/6 complex assembly [mutant phenotype: PMID 35649360]

Gene products: adgra2

Model: Regulation of Wnt7a/b signaling enabled by adgra2 Drer